Hydroxyindoleacetic Acid
Mus musculus, Comparative Toxicogenomics Database, MeSH D006897

Interactions in context:
- OTC gene mutant form affects the abundance of Hydroxyindoleacetic Acid (PMID 3374991)
- Sodium Benzoate affects the reaction [OTC gene mutant form affects the abundance of Hydroxyindoleacetic Acid] (PMID 3374991)
- TDO2 gene mutant form results in increased abundance of Hydroxyindoleacetic Acid (PMID 32871117)

Effects on cell and tissue processes:
- [[Vehicle Emissions results in increased abundance of Particulate Matter] which affects neurotransmitter metabolic process] which results in decreased abundance of Hydroxyindoleacetic Acid, in Frontal Lobe (PMID 38056096)
- alpha-phenyl-1-(2-phenylethyl)-4-piperidinemethanol affects the reaction [[p-Chloroamphetamine affects serotonin metabolic process] which affects the abundance of Hydroxyindoleacetic Acid], in Hypothalamus (PMID 32437895)
- [p-Chloroamphetamine affects serotonin metabolic process] which affects the abundance of Hydroxyindoleacetic Acid, in Hypothalamus (PMID 32437895)
- [p-Chloroamphetamine affects serotonin metabolic process] which affects the abundance of Hydroxyindoleacetic Acid, in Hippocampus (PMID 32437895)
- [p-Chloroamphetamine affects serotonin metabolic process] which affects the abundance of Hydroxyindoleacetic Acid, in Prefrontal Cortex (PMID 32437895)
- PRKCD protein affects the reaction [[p-Chloroamphetamine affects serotonin metabolic process] which affects the abundance of Hydroxyindoleacetic Acid], in Hypothalamus (PMID 32437895)
- rottlerin affects the reaction [[p-Chloroamphetamine affects serotonin metabolic process] which affects the abundance of Hydroxyindoleacetic Acid], in Hypothalamus (PMID 32437895)
